enabled by TCB3 Scer
GO-CAM causal activity model. Organism: Saccharomyces cerevisiae S288C.
Gene products: TCB3

Activities in causal order:
1. activity of TCB3 [mutant phenotype: PMID 33205016]
   is causally upstream of or within step 2 (ER to Golgi ceramide transport) [mutant phenotype: PMID 33205016]
2. ER to Golgi ceramide transport
   input: ceramide [PMID 33205016]